MNXR120495: reaction in the MetaNetX namespace

Reaction: (2R)-3-phospho-glyceroyl phosphate (MNXM1364464) + a soluble [acyl-carrier protein] (MNXM740695) + H2O (WATER) = a D-glyceryl-[acp] (MNXM164453) + 2 phosphate (MNXM9)
Mass and charge balanced.
EC numbers: 2.3.1

The same reaction in each source database:
- MetaCyc RXN-16914: a soluble [acyl-carrier protein] + 3-phospho-D-glyceroyl phosphate + H2O => a D-glyceryl-[acp] + 2 phosphate
